# ManR regulon

Organism: Bacillus licheniformis DSM 13
Source: RegPrecise 3
Regulator type: Transcription factor
Regulation mode: activator
Size: 2 genes in 1 operons
Method: comparative genomics reconstruction; positions are relative to the first gene's start codon

Regulated operons:
Operon manP-manA
  Site: TTTTTCCGGAGCCTGCGGTAAAA at -105 (score 7.3)
  manP (BLi02108): PTS system, mannose-specific IIB component (EC 2.7.1.69) / PTS system, mannose-specific IIC component (EC 2.7.1.69) / PTS system, mannose-specific IIA component (EC 2.7.1.69)
  manA (BLi02107): Mannose-6-phosphate isomerase (EC 5.3.1.8)

Biological process: Mannose utilization
Effector: ManP, mannose-specific enzyme IIBCA PTS component; HPr, phosphocarrier protein
Regulator family: BglG
Regulator locus tag: BLi02111
Regulog: ManR - Bacillales
